Pathway figure: On Iron Metabolism and Its Regulation
Paper: On Iron Metabolism and Its Regulation. Anne-Cathrine S. Vogt, et al. Int J Mol Sci. 2021 May;22(9):4591. PMC8123811, F3
Text mining of the figure suggests these Homo sapiens genes: HFE, TFR2, BMP6, HJV, SMAD4, SMAD5, SMAD1, HAMP
Text mining of the figure suggests these Mus musculus genes: Hfe, Tfr2, Bmp6, Hjv, Smad4, Smad5, Smad1, Hamp

Caption: Regulation of Hepcidin Expression. Circulating hepcidin regulates the amount of iron released into the blood from macrophages and especially hepatocytes. Decreased hepcidin expression occurs when the rate of erythropoiesis increases (e.g., in response to anemia), leading to increased ferroportin expression causing increased iron transfer into blood. In contrast, hepcidin expression is increased by elevated plasma iron (Tf-Fe2) or inflammation to counteract an oversaturation of Tf or iron loss, preventing the formation of cytotoxic NTBI. The liver directly senses circulating iron bound to Tf or indirectly in response to iron-induced BMP6. Increased hepatic iron levels induce the expression of BMP6. BMP6 stimulates hepcidin expression by binding to the BMP receptor and HJV, leading to intracellular signaling via SMAD proteins, coupled with SMAD4 translocating to the nucleus and inducing hepcidin expression. The liver directly senses circulating iron by expression of TfR1 and TfR2. With increasing serum iron levels, Tf-Fe2 binds to TfR1 and HFE binding to TfR2 is induced. This complex interacts with HJV and enhances the BMP signaling pathway, leading to hepcidin transcription. The illustration was created using BioRender.com, (accessed on 22 April 2021).
